fzd7b (ZFIN:ZDB-GENE-990415-229)
Organism: Danio rerio
Type: Gene Ontology causal activity model

Annotated activities:
- fzd7b acts causally upstream of or within epiboly [PMID 23349976]
- fzd7b acts causally upstream of or within convergent extension involved in gastrulation [PMID 23349976]